EC 3.1.2.20, acyl-CoA hydrolase (SABIO-RK enzyme)
Other names: acyl-CoA hydrolase; acyl coenzyme A thioesterase; acyl-CoA thioesterase; acyl coenzyme A hydrolase; thioesterase B; thioesterase II; acyl-CoA thioesterase
Class: Hydrolases > Acting on ester bonds > Thiolester hydrolases

Reactions measured:
- H2O + Acyl-CoA <-> Coenzyme A + Carboxylate
- H2O + Decanoyl-CoA <-> Coenzyme A + Decanoate
- H2O + Octanoyl-CoA <-> Coenzyme A + Octanoate
- H2O + Hexanoyl-CoA <-> Coenzyme A + Hexanoate
- H2O + Butanoyl-CoA <-> Coenzyme A + Butanoate
- H2O + Crotonoyl-CoA <-> Coenzyme A + 2-Butenoate
- H2O + 2-Methylbut-2-enoyl-CoA <-> Coenzyme A + 2-Methylbut-2-enoate
- H2O + 2-Methylbut-2-enoyl-CoA <-> Coenzyme A + (2E)-2-Methylbut-2-enoate
- H2O + Propanoyl-CoA <-> Coenzyme A + Propanoate
- H2O + Acetyl-CoA <-> Coenzyme A + Acetate
- H2O + Lauroyl-CoA <-> Coenzyme A + Dodecanoate
- H2O + Myristoyl-CoA <-> Coenzyme A + Myristic acid
- H2O + Palmitoyl-CoA <-> Coenzyme A + Palmitate
- H2O + Palmitoleoyl-CoA <-> Coenzyme A + Palmitoleic acid
- H2O + Stearoyl-CoA <-> Coenzyme A + Stearate
- H2O + Oleoyl-CoA <-> Coenzyme A + Oleate
- H2O + Linoleoyl-CoA <-> Coenzyme A + Linoleate
- H2O + Arachidonyl-CoA <-> Coenzyme A + Arachidonate
- H2O + 4-Hydroxyphenylacetyl-CoA <-> Coenzyme A + 4-Hydroxyphenylacetate
- H2O + 4-Chlorobenzoyl-CoA <-> Coenzyme A + 4-Chlorobenzoate
- H2O + 2-Hydroxybutyryl-CoA <-> Coenzyme A + 2-Hydroxybutyrate
- H2O + 3-Hydroxy-3-methylglutaryl-CoA <-> Coenzyme A + 3-Hydroxy-3-methylglutarate
- H2O + Malonyl-CoA <-> Coenzyme A + Malonate
- H2O + 2-Methylmalonyl-CoA <-> Coenzyme A + Methylmalonate
- H2O + 3-Hydroxyphenylacetyl-CoA <-> Coenzyme A + 3-Hydroxyphenylacetate